Thiobarbituric Acid Reactive Substances
organism not stated, Comparative Toxicogenomics Database, MeSH D017392

Interactions in context:
- EDN1 protein results in increased abundance of Thiobarbituric Acid Reactive Substances (PMID 15302986)
- Hydralazine inhibits the reaction [EDN1 protein results in increased abundance of Thiobarbituric Acid Reactive Substances] (PMID 15302986)
- olmesartan inhibits the reaction [EDN1 protein results in increased abundance of Thiobarbituric Acid Reactive Substances] (PMID 15302986)
